A mathematical model (Mus)

Compartments: compartment (size 1)

Species
- D: initial 2.348
- N: initial 0.07764
- v: initial 300

Reactions
1. Dyn_Secretion: (nothing) => D
   rate = compartment * Constant_flux__irreversible(f_D)
2. NKB_Secretion: (nothing) => N
   rate = compartment * Constant_flux__irreversible(f_N)
3. Firing_Rate: (nothing) => v
   rate = compartment * Constant_flux__irreversible(f_v)
4. Dyn_Decay: D => (nothing)
   rate = compartment * d_D * D
5. NKB_Decay: N => (nothing)
   rate = compartment * d_N * N
6. FR_Decay: v => (nothing)
   rate = compartment * d_v * v

Rules and equations
- I = I_0 + p_v * v * N^n_4 / (N^n_4 + K_N^n_4)
- f_v = v_0 * (1 - exp(-I)) / (1 + exp(-I))
- f_N = k_N0 + k_N * v^n_2 / (v^n_2 + K_v2^n_2) * K_D^n_3 / (D^n_3 + K_D^n_3)
- f_D = k_D0 + k_D * v^n_1 / (v^n_1 + K_v1^n_1)

Functions
- Constant_flux__irreversible(v) = v

Parameters
d_D = 0.25; d_N = 1; d_v = 10; k_D = 4.5; k_N = 320; k_D0 = 0.175; k_N0 = 0; p_v = 1; v_0 = 30000; K_D = 0.3; K_N = 32; K_v1 = 1200
K_v2 = 1200; I_0 = 0.2; n_1 = 2; n_2 = 2; n_3 = 2; n_4 = 2

This is Voliotis2019-GnRH Pulse Generation (BioModels BIOMD0000000931).

Organism: Mus
Publication: PMID 31645462
Annotated as: NCIT:C16578, NCIT:C41064, NCIT:C2270

Fertility critically depends on the gonadotropin-releasing hormone (GnRH) pulse generator, a neural construct comprised of hypothalamic neurons coexpressing kisspeptin, neurokoinin-B and dynorphin. Here, using mathematical modeling and in vivo optogenetics we reveal for the first time how this neural construct initiates and sustains the appropriate ultradian frequency essential for reproduction. Prompted by mathematical modeling, we show experimentally using female estrous mice that robust pulsatile release of luteinizing hormone, a proxy for GnRH, emerges abruptly as we increase the basal activity of the neuronal network using continuous low-frequency optogenetic stimulation. Further increase in basal activity markedly increases pulse frequency and eventually leads to pulse termination. Additional model predictions that pulsatile dynamics emerge from nonlinear positive and negative feedback interactions mediated through neurokinin-B and dynorphin signaling respectively are confirmed neuropharmacologically. Our results shed light on the long-elusive GnRH pulse generator offering new horizons for reproductive health and wellbeing.SIGNIFICANCE STATEMENT The gonadotropin-releasing hormone (GnRH) pulse generator controls the pulsatile secretion of the gonadotropic hormones LH and FSH and is critical for fertility. The hypothalamic arcuate kisspeptin neurons are thought to represent the GnRH pulse generator, since their oscillatory activity is coincident with LH pulses in the blood; a proxy for GnRH pulses. However, the mechanisms underlying GnRH pulse generation remain elusive. We developed a mathematical model of the kisspeptin neuronal network and confirmed its predictions experimentally, showing how LH secretion is frequency-modulated as we increase the basal activity of the arcuate kisspeptin neurons in vivo using continuous optogenetic stimulation. Our model provides a quantitative framework for understanding the reproductive neuroendocrine system and opens new horizons for fertility regulation
Model is encoded by Johannes and submitted to BioModels by Ahmad Zyoud.